(5Z,8Z,11Z,14Z,17Z)-Icosapentaenoyl-CoA (cpd14886) in ModelSEED biochemistry

formula C41H60N7O17P3S, charge -4, mass 1048.0; SMILES CC/C=C\C/C=C\C/C=C\C/C=C\C/C=C\CCCC(=O)SCCNC(=O)CCNC(=O)[C@H](O)C(C)(C)COP(=O)([O-])OP(=O)([O-])OC[C@H]1O[C@@H](n2cnc3c(N)ncnc32)[C@H](O)[C@@H]1OP(=O)([O-])[O-]; InChIKey JWZLRYCDDXHXDL-LCMHIRPZSA-J

Synonyms: (5Z,8Z,11Z,14Z,17Z)-eicosapentaenoyl-CoA(4-); (5Z,8Z,11Z,14Z,17Z)-eicosapentaenoyl-coenzyme A(4-); (5Z,8Z,11Z,14Z,17Z)-icosa-5,8,11,14,17-pentaenoyl-CoA(4-); (5Z,8Z,11Z,14Z,17Z)-icosapentaenoyl-coenzyme A(4-); 3'-phosphonatoadenosine 5'-{3-[(3R)-3-hydroxy-2,2-dimethyl-4-oxo-4-({3-[(2-{[(5Z,8Z,11Z,14Z,17Z)-icosa-5,8,11,14,17-pentaenoyl]sulfanyl}ethyl)amino]-3-oxopropyl}amino)butyl] diphosphate}; all-cis-5,8,11,14,17-eicosapentaenoyl-CoA(4-); all-cis-5,8,11,14,17-icosapentaenoyl-CoA(4-); timnodonoyl CoA(4-)

KEGG C16165; ChEBI 73862; BiGG tmndnccoa

Formed in:
- O2 + 2 H+ + Arachidonyl-CoA + 2 Fe(II)-[cytochrome b5] <=> 2 H2O + (5Z,8Z,11Z,14Z,17Z)-Icosapentaenoyl-CoA + 2 Fe(III)-[cytochrome b5] (rxn50558)
- O2 + 2 H+ + (8Z,11Z,14Z,17Z)-Icosatetraenoyl-CoA + Donor-H2 <=> 2 H2O + (5Z,8Z,11Z,14Z,17Z)-Icosapentaenoyl-CoA + Sulfur-Acceptors (rxn50563)
- O2 + 2 H+ + (8Z,11Z,14Z,17Z)-Icosatetraenoyl-CoA + 2 Fe(II)-[cytochrome b5] <=> 2 H2O + (5Z,8Z,11Z,14Z,17Z)-Icosapentaenoyl-CoA + 2 Fe(III)-[cytochrome b5] (rxn52280)
- ATP + CoA + Eicosapentaenoic acid <=> PPi + AMP + (5Z,8Z,11Z,14Z,17Z)-Icosapentaenoyl-CoA (rxn56411)
Consumed in:
- H2O + (5Z,8Z,11Z,14Z,17Z)-Icosapentaenoyl-CoA => CoA + H+ + Eicosapentaenoic acid (rxn11714, EC 3.1.2.2)
- H+ + Malonyl-CoA + (5Z,8Z,11Z,14Z,17Z)-Icosapentaenoyl-CoA <=> CoA + CO2 + 3-oxo-docosapentaenoyl-CoA (rxn50510)
- (5Z,8Z,11Z,14Z,17Z)-Icosapentaenoyl-CoA + 1-18:0-2-lysophosphatidylinositol <=> CoA + 1-octadecanoyl-2-(5Z,8Z,11Z,14Z,17Z-eicosapentaenoyl)-sn-glycero-3-phospho-(1D-myo-inositol) (rxn50551)
- 1-Acylglycerophosphoinositol + (5Z,8Z,11Z,14Z,17Z)-Icosapentaenoyl-CoA <=> CoA + a 1-acyl-2-(5Z,8Z,11Z,14Z,17Z-eicosapentaenoyl)-sn-glycero-3-phospho-(1D-myo-inositol) (rxn50590)
- Cholesterol + (5Z,8Z,11Z,14Z,17Z)-Icosapentaenoyl-CoA <=> CoA + (5Z,8Z,11Z,14Z,17Z-eicosapentaenoyl)-cholesterol (rxn52321)
- O2 + (5Z,8Z,11Z,14Z,17Z)-Icosapentaenoyl-CoA => H2O2 + (2E,5Z,8Z,11Z,14Z,17Z)-icosahexaenoyl-CoA (rxn56755)